Biosynthesis of pladienolide B in Streptomyces platensis

Organism: Streptomyces platensis (NCBI taxon 58346)
Biosynthetic class: PKS
Locus: AB435553.1
Annotation: completeness unknown, quality questionable.

Compounds
- pladienolide B: C30H48O8, 536.3349 Da; SMILES CCC(O)C(C)C1OC1CC(C)\C=C\C=C(/C)C1OC(=O)CC(O)CCC(C)(O)C(OC(C)=O)\C=C\C1C; bioactivity: cytotoxic; database ids npatlas:NPA08881

Genes, in cluster order
- pldAI (BAH02268.1; 6532 aa, + strand): polyketide synthase. predicted role: biosynthetic; domain order PKS_KS(Hybrid-KS) - PKS_AT - PKS_PP - PKS_KS(Modular-KS) - PKS_AT - PKS_KR - ACP - PKS_KS(Modular-KS) - PKS_AT - PKS_DH - PKS_KR - ACP - PKS_KS(Modular-KS) - PKS_AT - PKS_DH - PKS_ER - PKS_KR - PKS_PP - PKS_Docking_Cterm
- pldAII (BAH02269.1; 7026 aa, + strand): polyketide synthase. predicted role: biosynthetic; domain order PKS_Docking_Nterm - PKS_KS(Modular-KS) - PKS_AT - PKS_DH - PKS_KR - ACP - PKS_KS(Modular-KS) - PKS_AT - PKS_DH - PKS_KR - ACP - PKS_KS(Modular-KS) - PKS_AT - PKS_KR - PKS_PP - PKS_KS(Modular-KS) - PKS_AT - PKS_DH - PKS_KR - PKS_PP
- pldAIII (BAH02270.1; 3712 aa, + strand): polyketide synthase. predicted role: biosynthetic; domain order PKS_KS(Modular-KS) - PKS_AT - PKS_KR - ACP - PKS_KS(Modular-KS) - PKS_AT - PKS_DH - PKS_ER - PKS_KR - PKS_PP - PKS_Docking_Cterm
- pldAIV (BAH02271.1; 1808 aa, + strand): polyketide synthase. predicted role: biosynthetic; domain order PKS_Docking_Nterm - PKS_KS(Modular-KS) - PKS_AT - PKS_KR - PKS_PP - Thioesterase
- pldB (BAH02272.1; 399 aa, + strand): cytochrome P450. predicted role: biosynthetic, additional; domains p450
- pldC (BAH02273.1; 397 aa, - strand): putative acyltransferase. predicted role: biosynthetic, additional; domain order Condensation_Starter
- pldD (BAH02274.1; 433 aa, - strand): putative epoxidase. predicted role: biosynthetic, additional
- pldR (BAH02275.1; 902 aa, - strand): transcriptional regulator. predicted role: regulatory

References: PMID 18997414